Relations of Homo sapiens PSD3 in Comparative Toxicogenomics Database, through Pathway Commons
Pathway Commons computed the links between genes from records about chemicals. Many just mean that two genes share a chemical or a treatment in the cited papers.

PSD3 has its expression controlled by NOG [PMID 27188386].
PSD3 has its state changed by AQP7 [PMID 11972053, 32406909]; AQP9 [PMID 11972053, 19341753, 32406909]; AS3MT [PMID 28537708, 32406909]; CTSL [PMID 23968587, 32406909]; GSTO1 [PMID 16930657, 32406909]; PNP [PMID 12928150, 19248796, 32406909]; SLCO1B1 [PMID 16479312, 32406909].
PSD3 is affected by (-)-demecolcine [PMID 23649840]; 17beta-estradiol [PMID 20660070, 31614463]; 17beta-hydroxy-5alpha-androstan-3-one [PMID 29581250]; 2,2',4,4',5,5'-hexachlorobiphenyl [PMID 23146750]; 2,3,7,8-tetrachlorodibenzodioxine [PMID 19933214, 20106945, 21296121, 21632981]; 4,4'-sulfonyldiphenol [PMID 31601247]; Aflatoxin B2 alpha [PMID 30157460]; Arsenic [PMID 25304211]; Arsenic Trioxide [PMID 19128835]; BKM120 [PMID 36139627]; CGP 52608 [PMID 28238834]; FR900359 [PMID 37730182]; N(alpha)-methyl-L-tryptophan [PMID 31054353]; Vincristine [PMID 23649840]; aflatoxin B1 [PMID 27153756]; all-trans-retinoic acid [PMID 23724009, 33167477]; aristolochic acid A [PMID 33212167]; arsenite(3-) [PMID 32406909]; benzo[a]pyrene [PMID 19770486, 20064835, 20106945, 21632981, 22316170, 26238291 and 1 more]; benzo[a]pyrene diol epoxide I [PMID 20382639]; bis(2-ethylhexyl) phthalate [PMID 31163220]; bisphenol A [PMID 29097150, 29275510, 33221593]; caffeine [PMID 35688186]; camptothecin [PMID 33770205]; cisplatin [PMID 19561079].
PSD3 is affected by coenzyme Q10 [PMID 21370964]; copper(II) sulfate [PMID 19549813]; coumestrol [PMID 19167446]; cyclosporin A [PMID 25562108]; cytarabine [PMID 21198554]; diethylstilbestrol [PMID 36621641]; dorsomorphin [PMID 27188386]; formaldehyde [PMID 23649840]; fulvestrant [PMID 31601247]; hydralazine [PMID 17183730]; lipopolysaccharide [PMID 21370964]; melphalan [PMID 22363485]; mocetinostat [PMID 33770205]; nickel atom [PMID 24768652]; nickel sulfate [PMID 22714537]; paracetamol [PMID 21420995, 29067470]; phenylmercury acetate [PMID 26272509, 27188386]; progesterone [PMID 20660070]; quercetin [PMID 21632981]; sotorasib [PMID 36139627]; sunitinib [PMID 31533062]; tacedinaline [PMID 33770205]; tert-butyl hydroperoxide [PMID 15336504]; trametinib [PMID 36139627]; trichostatin A [PMID 24935251, 28542535].
PSD3 is affected by valproic acid [PMID 17183730, 29154799].
PSD3 is in a complex with G3BP1; RORA.